MNXR155169: Transport by Pmat Transporter into Extracellular Space

Reaction: PMF [side 1] + (S)-N-Methylsalsolinol [side 1] = PMF [side 2] + (S)-N-Methylsalsolinol [side 2]
Mass and charge balanced. Transport between compartments.
Compounds:
- PMF (MNXM01; mnx:PMF), H, charge 1, SMILES [H+]
- (S)-N-Methylsalsolinol (MNXM31861; chebi:88540), C11H15NO2, charge 0, SMILES C[C@H]1C2=C(C=C(O)C(O)=C2)CCN1C

The same reaction in each source database:
- BiGG CE4890te (Transport by Pmat Transporter into Extracellular Space): H+ [extracellular] + N-methylsalsolinol [extracellular] = H+ [cytosol] + N-methylsalsolinol [cytosol]
- VMH CE4890te: h [cytosol] + N-methylsalsolinol [cytosol] => h [extracellular] + N-methylsalsolinol [extracellular]
